Organism: Ceratitis capitata (Mediterranean fruit fly) (Tephritis capitata)

Sub-pathway: D-ribulose 5-phosphate from D-glucose 6-phosphate (oxidative stage)
Step 1 of 3: Glucose-6-phosphate 1-dehydrogenase, gene ZW, UniProt P41571, EC 1.1.1.49
  D-glucose 6-phosphate + NADP(+) => 6-phospho-D-glucono-1,5-lactone + NADPH + H(+) [RHEA:15841]
  Location: Cytoplasm, cytosol
  Function: Cytosolic glucose-6-phosphate dehydrogenase that catalyzes the first and rate-limiting step of the oxidative branch within the pentose phosphate pathway/shunt, an alternative route to glycolysis for the dissimilation of carbohydrates and a major source of reducing power and metabolic intermediates for fatty acid and nucleic acid biosynthetic processes.
  Evidence for the pathway: by similarity
Step 3 of 3: 6-phosphogluconate dehydrogenase, decarboxylating, gene Pgd, UniProt P41570, EC 1.1.1.44
  6-phospho-D-gluconate + NADP(+) = D-ribulose 5-phosphate + CO2 + NADPH [RHEA:10116]
  Function: Catalyzes the oxidative decarboxylation of 6-phosphogluconate to ribulose 5-phosphate and CO(2), with concomitant reduction of NADP to NADPH.

Pathway: pentose phosphate pathway (carbohydrate degradation) in Ceratitis capitata (Mediterranean fruit fly) (Tephritis capitata).
